BioModels MODEL2021747594: Ma2007_HumanMetabol_wEnergy (part 10 of 13)

Publication: PMID 17882155

1506. RE3124: Malonyl-CoA + H+ + docosa-7,10,13,16,19-all-cis-pentaenoyl-CoA => CO2 + CoA + 3-oxo-all-cis-6,9,12,15,18-tetracosapentaenoyl-CoA
1507. RE3174: Malonyl-CoA + H+ + all-cis-10,13,16,19-docosatetraenoyl-CoA => CO2 + CoA + 3-oxo-tetracosa-12,15,18,21-all-cis-tetraenoyl-CoA
1508. RE3114: ATP + CoA + (9Z,12Z,15Z)-Octadecatrienoic acid <=> AMP + Pyrophosphate + alpha-linolenoyl-CoA
1509. RE3132: ATP + CoA + timnodonate <=> AMP + Pyrophosphate + eicosa-5,8,11,14,17-all-cis-pentaenoyl-CoA
1510. RE3146: ATP + CoA + nisinate <=> AMP + Pyrophosphate + tetracosa-6,9,12,15,18,21-all-cis-hexaenoyl-CoA
1511. RE3109: NADH + Oxygen + H+ + alpha-linolenoyl-CoA => H2O + NAD+ + stearidonoyl-CoA
1512. RE3113: 3(S)-hydroxy-all-cis-8,11,14,17-eicosatetraenoyl-CoA <=> H2O + eicosa-2E,8Z,11Z,14Z,17Z-pentaenoyl-CoA
1513. RE3112: NADPH + H+ + 3-keto-eicosa-8,11,14,17-all-cis-tetraenoyl-CoA <=> NADP+ + 3(S)-hydroxy-all-cis-8,11,14,17-eicosatetraenoyl-CoA
1514. RE3106: NADPH + H+ + eicosa-2E,8Z,11Z,14Z,17Z-pentaenoyl-CoA <=> NADP+ + (8Z,11Z,14Z,17Z)-eicosatetraenoyl-CoA
1515. RE3107: NADH + Oxygen + H+ + (8Z,11Z,14Z,17Z)-eicosatetraenoyl-CoA => H2O + NAD+ + eicosa-5,8,11,14,17-all-cis-pentaenoyl-CoA
1516. RE3123: NADPH + H+ + 2-trans-9,12,15,18,21-all-cis-tetracosahexaenoyl-CoA <=> NADP+ + tetracosa-9,12,15,18,21-all-cis-pentaenoyl-CoA
1517. RE3122: 3(S)-hydroxy-docosa-7,10,13,16,19-all-cis-pentaenoyl-CoA <=> H2O + 2-trans-7,10,13,16,19-all-cis-docosahexaenoyl-CoA
1518. RE3126: 3(S)-hydroxy-tetracosa-9,12,15,18,21-all-cis-pentaenoyl-CoA <=> H2O + 2-trans-9,12,15,18,21-all-cis-tetracosahexaenoyl-CoA
1519. RE3121: NADPH + H+ + 3-oxo-docosa-7,10,13,16,19-all-cis-pentaenoyl-CoA <=> NADP+ + 3(S)-hydroxy-docosa-7,10,13,16,19-all-cis-pentaenoyl-CoA
1520. RE3125: NADPH + H+ + 3-oxo-all-cis-6,9,12,15,18-tetracosapentaenoyl-CoA <=> NADP+ + 3(S)-hydroxy-tetracosa-9,12,15,18,21-all-cis-pentaenoyl-CoA
1521. RE3119: NADPH + H+ + 2-trans-7,10,13,16,19-all-cis-docosahexaenoyl-CoA <=> NADP+ + docosa-7,10,13,16,19-all-cis-pentaenoyl-CoA
1522. RE3145: Oxygen + tetracosa-6,9,12,15,18,21-all-cis-hexaenoyl-CoA => H2O2 + trans-2-all-cis-6,9,12,15,18,21-tetracosaheptaenoyl-CoA
1523. RE3135: NADH + Oxygen + H+ + tetracosa-9,12,15,18,21-all-cis-pentaenoyl-CoA => H2O + NAD+ + tetracosa-6,9,12,15,18,21-all-cis-hexaenoyl-CoA
1524. RE3141: NAD+ + (3S)-hydroxy-tetracosa-6,9,12,15,18,21-all-cis-hexaenoyl-CoA <=> NADH + H+ + 3-oxo-all-cis-6,9,12,15,18,21-tetracosahexaenoyl-CoA
1525. RE3139: CoA + 3-oxo-all-cis-6,9,12,15,18,21-tetracosahexaenoyl-CoA <=> Acetyl-CoA + docosa-4,7,10,13,16,19-all-cis-hexaenoyl-CoA
1526. RE3140: H2O + trans-2-all-cis-6,9,12,15,18,21-tetracosaheptaenoyl-CoA <=> (3S)-hydroxy-tetracosa-6,9,12,15,18,21-all-cis-hexaenoyl-CoA
1527. RE3172: 3(S)-hydroxy-docosa-10,13,16,19-all-cis-tetraenoyl-CoA <=> H2O + trans,cis,cis,cis,cis-2,10,13,16,19-docosapentaenoyl-CoA
1528. RE3176: 3(S)-hydroxy-tetracosa-12,15,18,21-all-cis-tetraenoyl-CoA <=> H2O + trans,cis,cis,cis,cis-2,12,15,18,21-tetracosapentaenoyl-CoA
1529. RE3171: NADPH + H+ + 3-oxo-docosa-10,13,16,19-all-cis-tetraenoyl-CoA <=> NADP+ + 3(S)-hydroxy-docosa-10,13,16,19-all-cis-tetraenoyl-CoA
1530. RE3175: NADPH + H+ + 3-oxo-tetracosa-12,15,18,21-all-cis-tetraenoyl-CoA <=> NADP+ + 3(S)-hydroxy-tetracosa-12,15,18,21-all-cis-tetraenoyl-CoA
1531. RE3169: NADPH + H+ + trans,cis,cis,cis,cis-2,10,13,16,19-docosapentaenoyl-CoA <=> NADP+ + all-cis-10,13,16,19-docosatetraenoyl-CoA
1532. RE3173: NADPH + H+ + trans,cis,cis,cis,cis-2,12,15,18,21-tetracosapentaenoyl-CoA <=> NADP+ + all-cis-12,15,18,21-tetracosatetraenoyl-CoA
1533. RE3161: Malonyl-CoA + H+ + Linoleoyl-CoA => CO2 + CoA + 3-oxoeicosa-cis,cis-11,14-dienoyl-CoA
1534. RE3151: Arachidonyl-CoA + Malonyl-CoA + H+ => CO2 + CoA + 3-oxo-docosa-7,10,13,16-all-cis-tetraenoyl-CoA
1535. RE3103: Malonyl-CoA + H+ + gamma-Linolenoyl-CoA => CO2 + CoA + 3-oxo-dihomo-gama-linolenoyl-CoA
1536. RE3165: Malonyl-CoA + H+ + dihomo-gama-linolenoyl-CoA => CO2 + CoA + 3-oxo-docosa-cis,cis,cis-10,13,16-trienoyl-CoA
1537. RE3148: Malonyl-CoA + H+ + adrenoyl-CoA => CO2 + CoA + 3-oxo-all-cis-6,9,12,15,18-tetracosapentaenoyl-CoA
1538. RE0324: Arachidonate + ATP + CoA <=> AMP + Arachidonyl-CoA + Pyrophosphate
1539. R03814: Linoleoyl-CoA + Reduced acceptor + Oxygen => gamma-Linolenoyl-CoA + Acceptor + H2O
1540. RE2985: Arachidonyl-CoA + Oxygen => H2O2 + 2-trans-cis,cis,cis,cis-4,8,11,14-eicosapentaenoyl-CoA
1541. RE2997: Oxygen + gamma-Linolenoyl-CoA => H2O2 + 2E,6Z,9Z,12Z-octadecatetraenoyl-CoA
1542. RE3628: trans-Dec-2-enoyl-CoA <=> trans-3-decenoyl-CoA
1543. RE2998: cis,cis-myristo-5,8-dienoyl-CoA + Oxygen => H2O2 + trans-2-cis,cis-5,8-tetradecatrienoyl-CoA
1544. RE3105: NADH + Oxygen + H+ + dihomo-gama-linolenoyl-CoA => Arachidonyl-CoA + H2O + NAD+
1545. RE3626: Oxygen + cis-deca-4-enoyl-CoA => H2O2 + trans,cis-deca-2,4-dienoyl-CoA
1546. RE2999: trans-2-cis,cis-5,8-tetradecatrienoyl-CoA <=> (3E,5Z,8Z)-tetradecatrienoyl-CoA
1547. RE3627: NADPH + H+ + trans,cis-deca-2,4-dienoyl-CoA <=> NADP+ + trans-3-decenoyl-CoA
1548. RE2990: H2O + 2E,6Z,9Z,12Z-octadecatetraenoyl-CoA <=> 3(S)-hydroxy-6Z,9Z,12Z-octadecatrienoyl-CoA
1549. RE2991: NAD+ + 3(S)-hydroxy-6Z,9Z,12Z-octadecatrienoyl-CoA <=> NADH + H+ + 3-oxo-6Z,9Z,12Z-octadecatrienoyl-CoA
1550. RE2989: CoA + 3-oxo-6Z,9Z,12Z-octadecatrienoyl-CoA <=> Acetyl-CoA + 4Z,7Z,10Z-hexadecatrienoyl-CoA
1551. RE2994: Oxygen + 4Z,7Z,10Z-hexadecatrienoyl-CoA => H2O2 + 2E,4Z,7Z,10Z-hexadecatetraenoyl-CoA
1552. RE2993: NADPH + H+ + 2E,4Z,7Z,10Z-hexadecatetraenoyl-CoA <=> NADP+ + 3Z,7Z,10Z-hexadecatrienoyl-CoA
1553. RE2992: 3Z,7Z,10Z-hexadecatrienoyl-CoA <=> trans,cis,cis-2,7,10-hexadecatrienoyl-CoA
1554. RE3005: NAD+ + (3S)-3-hydroxy-cis-8-tetradecenoyl-CoA <=> NADH + H+ + 3-oxo-cis-8-tetradecenoyl-CoA
1555. RE2987: NAD+ + 3(S)-hydroxy-dihomo-gama-linolenoyl-CoA <=> NADH + H+ + 3-oxo-dihomo-gama-linolenoyl-CoA
1556. RE3006: CoA + 3-oxo-cis-8-tetradecenoyl-CoA <=> Acetyl-CoA + cis-6-dodecenoyl-CoA
1557. RE2988: CoA + 3-oxo-dihomo-gama-linolenoyl-CoA <=> Acetyl-CoA + gamma-Linolenoyl-CoA
1558. RE3624: Oxygen + cis-6-dodecenoyl-CoA => H2O2 + trans,cis-Lauro-2,6-dienoyl-CoA
1559. RE2995: 2-trans-cis,cis,cis,cis-4,8,11,14-eicosapentaenoyl-CoA <=> trans-3-cis-5,8,11,14-eicosapentaenoyl-CoA
1560. RE2996: NADPH + H+ + 2-trans-cis,cis,cis,cis-4,8,11,14-eicosapentaenoyl-CoA <=> NADP+ + trans-3-cis-8,11,14-eicosatetraenoyl-CoA
1561. RE3158: CoA + 3-oxo-all-cis-6,9,12,15,18-tetracosapentaenoyl-CoA <=> Acetyl-CoA + adrenoyl-CoA
1562. RE3147: NADPH + H+ + docosa-4,7,10,13,16,19-all-cis-hexaenoyl-CoA <=> NADP+ + adrenoyl-CoA
1563. RE3150: NADPH + H+ + 2-trans-9,12,15,18-all-cis-tetracosapentaenoyl-CoA <=> NADP+ + tetracosa-9,12,15,18-all-cis-tetraenoyl-CoA
1564. RE3153: 3(S)-hydroxy-docosa-7,10,13,16-all-cis-tetraenoyl-CoA <=> H2O + 2E,7Z,10Z,13Z,16Z-docosapentaenoyl-CoA
1565. RE3156: NAD+ + 3(S)-hydroxy-tetracosa-6,9,12,15,18-all-cis-pentaenoyl-CoA <=> NADH + H+ + 3-oxo-all-cis-6,9,12,15,18-tetracosapentaenoyl-CoA
1566. RE3152: NADPH + H+ + 3-oxo-docosa-7,10,13,16-all-cis-tetraenoyl-CoA <=> NADP+ + 3(S)-hydroxy-docosa-7,10,13,16-all-cis-tetraenoyl-CoA
1567. RE3154: NADPH + H+ + 3-oxo-tetracosa-9,12,15,18-all-cis-tetraenoyl-CoA <=> NADP+ + 3(S)-hydroxy-tetracosa-12,15,18,21-all-cis-tetraenoyl-CoA
1568. RE3157: Oxygen + tetracosa-6,9,12,15,18-all-cis-pentaenoyl-CoA => H2O2 + trans-2-all-cis-6,9,12,15,18-tetracosahexaenoyl-CoA
1569. RE3149: NADH + Oxygen + H+ + tetracosa-9,12,15,18-all-cis-tetraenoyl-CoA => H2O + NAD+ + tetracosa-6,9,12,15,18-all-cis-pentaenoyl-CoA
1570. RE3159: H2O + trans-2-all-cis-6,9,12,15,18-tetracosahexaenoyl-CoA <=> 3(S)-hydroxy-tetracosa-6,9,12,15,18-all-cis-pentaenoyl-CoA
1571. RE3160: ATP + CoA + 6,9,12,15,18-all-cis-tetracosapentaenoate <=> AMP + Pyrophosphate + tetracosa-6,9,12,15,18-all-cis-pentaenoyl-CoA
1572. RE3163: (3S)-hydroxy-eicosa-cis,cis-11,14-dienoyl-CoA <=> H2O + trans,cis,cis-2,11,14-eicosatrienoyl-CoA
1573. RE3162: NADPH + H+ + 3-oxoeicosa-cis,cis-11,14-dienoyl-CoA <=> NADP+ + (3S)-hydroxy-eicosa-cis,cis-11,14-dienoyl-CoA
1574. RE3164: NADPH + H+ + trans,cis,cis-2,11,14-eicosatrienoyl-CoA <=> NADP+ + cis,cis-11,14-eicosadienoyl-CoA
1575. RE3167: 3(S)-hydroxy-10,13,16-all-cis-docosatrienoyl-CoA <=> H2O + trans,cis,cis,cis-2,10,13,16-docosatetraenoyl-CoA
1576. RE3166: NADPH + H+ + 3-oxo-docosa-cis,cis,cis-10,13,16-trienoyl-CoA <=> NADP+ + 3(S)-hydroxy-10,13,16-all-cis-docosatrienoyl-CoA
1577. RE3168: NADPH + H+ + trans,cis,cis,cis-2,10,13,16-docosatetraenoyl-CoA <=> NADP+ + cis,cis,cis-10,13,16-docosatrienoyl-CoA
1578. RE3155: 3(S)-hydroxy-tetracosa-12,15,18,21-all-cis-tetraenoyl-CoA <=> H2O + 2-trans-9,12,15,18-all-cis-tetracosapentaenoyl-CoA
1579. RE3104: NADPH + H+ + trans-2-cis,cis,cis-8,11,14-eicosatetraenoyl-CoA <=> NADP+ + dihomo-gama-linolenoyl-CoA
1580. RE2986: H2O + trans-2-cis,cis,cis-8,11,14-eicosatetraenoyl-CoA <=> 3(S)-hydroxy-dihomo-gama-linolenoyl-CoA
1581. RE3002: trans-2-cis,cis,cis-8,11,14-eicosatetraenoyl-CoA <=> trans-3-cis-8,11,14-eicosatetraenoyl-CoA
1582. RE3000: (3E,5Z,8Z)-tetradecatrienoyl-CoA <=> trans-2-cis,cis-4,8-tetradecatrienoyl-CoA
1583. RE3001: NADPH + H+ + trans-2-cis,cis-4,8-tetradecatrienoyl-CoA <=> NADP+ + trans-3-cis-8-tetradecadienoyl-CoA
1584. RE3004: H2O + trans-2-cis-8-tetradecadienoyl-CoA <=> (3S)-3-hydroxy-cis-8-tetradecenoyl-CoA
1585. RE3003: trans-2-cis-8-tetradecadienoyl-CoA <=> trans-3-cis-8-tetradecadienoyl-CoA
1586. R01049: ATP + D-Ribose 5-phosphate => AMP + 5-Phospho-alpha-D-ribose 1-diphosphate
1587. R01056: D-Ribose 5-phosphate <=> D-Ribulose 5-phosphate
1588. R01051: ATP + D-Ribose => ADP + D-Ribose 5-phosphate
1589. R01529: D-Ribulose 5-phosphate <=> D-Xylulose 5-phosphate
1590. R01520: beta-D-Glucose + NAD+ <=> D-Glucono-1,5-lactone + NADH
1591. R01521: beta-D-Glucose + NADP+ <=> D-Glucono-1,5-lactone + NADPH
1592. RE0124: ATP + D-Gluconic acid <=> ADP + 6-Phospho-D-gluconate + H+
1593. R01054: ADPribose + H2O => AMP + D-Ribose 5-phosphate
1594. R01528: 6-Phospho-D-gluconate + NADP+ => D-Ribulose 5-phosphate + CO2 + NADPH + H+
1595. R02032: 6-Phospho-D-gluconate + NAD+ <=> 6-Phospho-2-dehydro-D-gluconate + NADH + H+
1596. R02034: 6-Phospho-D-gluconate + NADP+ <=> 6-Phospho-2-dehydro-D-gluconate + NADPH + H+
1597. R01829: Sedoheptulose 1,7-bisphosphate <=> Glycerone phosphate + D-Erythrose 4-phosphate
1598. R01845: Sedoheptulose 1,7-bisphosphate + H2O => Sedoheptulose 7-phosphate + Orthophosphate
1599. R01057: D-Ribose 1-phosphate <=> D-Ribose 5-phosphate
1600. R01066: 2-Deoxy-D-ribose 5-phosphate <=> (2R)-2-Hydroxy-3-(phosphonooxy)-propanal + Acetaldehyde
1601. R02750: 2-Deoxy-D-ribose 5-phosphate + ADP => Deoxyribose + ATP
1602. R02736: beta-D-Glucose 6-phosphate + NADP+ => D-Glucono-1,5-lactone 6-phosphate + NADPH + H+
1603. R02035: D-Glucono-1,5-lactone 6-phosphate + H2O <=> 6-Phospho-D-gluconate
1604. R01830: beta-D-Fructose 6-phosphate + (2R)-2-Hydroxy-3-(phosphonooxy)-propanal <=> D-Erythrose 4-phosphate + D-Xylulose 5-phosphate
1605. R01641: D-Sedoheptulose 7-phosphate + (2R)-2-Hydroxy-3-(phosphonooxy)-propanal <=> D-Ribose 5-phosphate + D-Xylulose 5-phosphate
1606. R01827: D-Sedoheptulose 7-phosphate + (2R)-2-Hydroxy-3-(phosphonooxy)-propanal <=> D-Erythrose 4-phosphate + D-Fructose 6-phosphate
1607. R06590: Aminofructose 6-phosphate + D-Ribose 5-phosphate <=> Iminoerythrose 4-phosphate + D-Sedoheptulose 7-phosphate
1608. RE3029: Acyl-CoA + glucosaminylphosphatidylinositol <=> CoA + acylglucosaminylphosphatidylinositol
1609. R02654: UDP-N-acetyl-D-glucosamine + 1-Phosphatidyl-D-myo-inositol => UDP + N-Acetyl-D-glucosaminylphosphatidylinositol
1610. R01184: myo-Inositol + Oxygen => D-Glucuronate + H2O
1611. R01802: CDPdiacylglycerol + myo-Inositol => CMP + 1-Phosphatidyl-D-myo-inositol
1612. RE3032: Ethanolamine phosphate + H+ + alpha-mannose-glucosaminyl-acyl-phosphatidylinositol <=> H2O + ethanolaminephosphate-2-mannosealpha1-4glucosaminyl-acyl-phosphatidylinositol
1613. RE3049: Ethanolamine phosphate + H+ + EtNP-Man-Man-(EtNP)Man-GlcN-acyl-PI <=> H2O + EtNP-Man-(EtNP)Man-(EtNP)Man-GlcN-acyl-PI
1614. RE3048: Phosphatidylethanolamine + mannosealpha1-2mannosealpha1-6(ethanolaminephosphate-2)mannosealpha1-4glucosaminyl-acyl-phosphatidylinositol <=> 1,2-Diacyl-sn-glycerol + EtNP-Man-Man-(EtNP)Man-GlcN-acyl-PI
1615. R00840: 1L-myo-Inositol 1-phosphate <=> D-Glucose 6-phosphate
1616. R01185: 1L-myo-Inositol 1-phosphate + H2O => myo-Inositol + Orthophosphate
1617. RE3273: H2O + 1-Phosphatidyl-D-myo-inositol <=> myo-Inositol + Phosphatidate + H+
1618. R03361: ATP + 1-Phosphatidyl-D-myo-inositol => ADP + 1-Phosphatidyl-1D-myo-inositol 4-phosphate
1619. R03362: ATP + 1-Phosphatidyl-D-myo-inositol => ADP + 1-Phosphatidyl-1D-myo-inositol 3-phosphate
1620. RE1441: ATP + 1-Phosphatidyl-D-myo-inositol <=> ADP + H+ + 1-phosphatidyl-myo-inositol 5-phosphate
1621. R03393: 1D-myo-Inositol 1,4-bisphosphate + H2O => myo-Inositol 4-phosphate + Orthophosphate
1622. R03331: sn-glycero-3-Phospho-1-inositol + H2O <=> Glycerol + 1L-myo-Inositol 1-phosphate
1623. R01194: 1-alpha-D-Galactosyl-myo-inositol + H2O => myo-Inositol + D-Galactose
1624. R03428: ATP + 1D-myo-Inositol 1,3,4-trisphosphate => ADP + 1D-myo-Inositol 1,3,4,5-tetrakisphosphate
1625. R03427: 1D-myo-Inositol 1,3,4-trisphosphate + H2O => D-myo-Inositol 3,4-bisphosphate + Orthophosphate
1626. R03429: ATP + 1D-myo-Inositol 1,3,4-trisphosphate => ADP + 1D-myo-Inositol 1,3,4,6-tetrakisphosphate
1627. R03394: D-myo-Inositol 1,4,5-trisphosphate + H2O => 1D-myo-Inositol 1,4-bisphosphate + Orthophosphate
1628. R03433: ATP + D-myo-Inositol 1,4,5-trisphosphate => ADP + 1D-myo-Inositol 1,3,4,5-tetrakisphosphate
1629. R05800: ATP + D-myo-Inositol 1,4,5-trisphosphate <=> ADP + 1D-myo-Inositol 1,4,5,6-tetrakisphosphate
1630. R03430: 1D-myo-Inositol 1,3,4,5-tetrakisphosphate + H2O => 1D-myo-Inositol 1,3,4-trisphosphate + Orthophosphate
1631. R03434: 1D-myo-Inositol 1,3,4,5-tetrakisphosphate + H2O => D-myo-Inositol 1,4,5-trisphosphate + Orthophosphate
1632. RE3272: H2O + 1-Phosphatidyl-1D-myo-inositol 4-phosphate <=> 1-Phosphatidyl-D-myo-inositol + Orthophosphate
1633. R03469: ATP + 1-Phosphatidyl-1D-myo-inositol 4-phosphate => ADP + 1-Phosphatidyl-D-myo-inositol 4,5-bisphosphate
1634. R05795: ATP + 1-Phosphatidyl-1D-myo-inositol 4-phosphate <=> ADP + 1-Phosphatidyl-1D-myo-inositol 3,4-bisphosphate
1635. R03482: N-Acetyl-D-glucosaminylphosphatidylinositol + H2O <=> D-Glucosaminylphosphatidylinositol + Acetate
1636. R01186: myo-Inositol 4-phosphate + H2O => myo-Inositol + Orthophosphate
1637. R01187: 1D-myo-Inositol 3-phosphate + H2O => myo-Inositol + Orthophosphate
1638. R04372: D-myo-Inositol 3,4-bisphosphate + H2O => 1D-myo-Inositol 3-phosphate + Orthophosphate
1639. RE3269: H2O + D-myo-Inositol 3,4-bisphosphate <=> 1-Phosphatidyl-1D-myo-inositol 3-phosphate + Orthophosphate
1640. RE1957: ATP + D-myo-Inositol 3,4-bisphosphate <=> ADP + H+ + Phosphatidylinositol-3,4,5-trisphosphate
1641. R07398: D-Glucosaminylphosphatidylinositol + H2O <=> (GlcN)1 (Ino)1 + Phosphatidate
1642. R03479: ATP + 1D-myo-Inositol 3,4,5,6-tetrakisphosphate => ADP + 1D-myo-Inositol 1,3,4,5,6-pentakisphosphate
1643. RE3270: H2O + 1-Phosphatidyl-1D-myo-inositol 3-phosphate <=> 1-Phosphatidyl-D-myo-inositol + Orthophosphate
1644. RE1278: ATP + 1-Phosphatidyl-1D-myo-inositol 3-phosphate <=> ADP + H+ + D-myo-Inositol 3,4-bisphosphate
1645. RE2974: ATP + 1-Phosphatidyl-1D-myo-inositol 3-phosphate <=> ADP + H+ + 1-phosphatidyl-myo-inositol 3,5-bisphosphate
1646. R03435: 1-Phosphatidyl-D-myo-inositol 4,5-bisphosphate + H2O <=> D-myo-Inositol 1,4,5-trisphosphate + 1,2-Diacyl-sn-glycerol
1647. R04404: 1-Phosphatidyl-D-myo-inositol 4,5-bisphosphate + H2O => 1-Phosphatidyl-1D-myo-inositol 4-phosphate + Orthophosphate
1648. R04545: ATP + 1-Phosphatidyl-D-myo-inositol 4,5-bisphosphate => ADP + Phosphatidylinositol-3,4,5-trisphosphate
1649. RE1447: H2O + 1-Phosphatidyl-D-myo-inositol 4,5-bisphosphate <=> Orthophosphate + 1-phosphatidyl-myo-inositol 5-phosphate
1650. RE3268: H2O + Phosphatidylinositol-3,4,5-trisphosphate <=> Orthophosphate + D-myo-Inositol 3,4-bisphosphate
1651. R04513: Phosphatidylinositol-3,4,5-trisphosphate + H2O => 1-Phosphatidyl-D-myo-inositol 4,5-bisphosphate + Orthophosphate
1652. R05801: ATP + 1D-myo-Inositol 1,4,5,6-tetrakisphosphate <=> ADP + 1D-myo-Inositol 1,3,4,5,6-pentakisphosphate
1653. RE1448: H2O + 1-phosphatidyl-myo-inositol 5-phosphate <=> 1-Phosphatidyl-D-myo-inositol + Orthophosphate
1654. RE2972: ATP + 1-phosphatidyl-myo-inositol 5-phosphate <=> ADP + 1-Phosphatidyl-D-myo-inositol 4,5-bisphosphate + H+
1655. RE2973: ATP + 1-phosphatidyl-myo-inositol 5-phosphate <=> ADP + H+ + 1-phosphatidyl-myo-inositol 3,5-bisphosphate
1656. RE3030: H2O + N-acetylglucosaminylphosphatidylinositol <=> Acetate + H+ + glucosaminylphosphatidylinositol
1657. RE3028: Dolichyl phosphate D-mannose + acylglucosaminylphosphatidylinositol <=> Dolichyl phosphate + H+ + alpha-mannose-glucosaminyl-acyl-phosphatidylinositol
1658. RE3027: Dolichyl phosphate D-mannose + ethanolaminephosphate-2-mannosealpha1-4glucosaminyl-acyl-phosphatidylinositol <=> Dolichyl phosphate + H+ + mannosealpha1-6(ethanolaminephosphate-2)mannosealpha1-4(acyl)glucosaminylphosphatidylinositol
1659. RE3026: Dolichyl phosphate D-mannose + mannosealpha1-6(ethanolaminephosphate-2)mannosealpha1-4(acyl)glucosaminylphosphatidylinositol <=> Dolichyl phosphate + mannosealpha1-2mannosealpha1-6(ethanolaminephosphate-2)mannosealpha1-4glucosaminyl-acyl-phosphatidylinositol
1660. R00521: Formyl-CoA + H2O => CoA + Formate
1661. R03631: ATP + Phytanate + CoA <=> AMP + Pyrophosphate + Phytanoyl-CoA
1662. R05722: Phytanoyl-CoA + 2-Oxoglutarate + Oxygen => 2-Hydroxyphytanoyl-CoA + Succinate + CO2
1663. R05330: 4,8,12-Trimethyltridecanoyl-CoA + Propanoyl-CoA <=> 3-Oxopristanoyl-CoA + CoA
1664. RE3084: Oxygen + 4,8,12-Trimethyltridecanoyl-CoA => H2O2 + (4R,8R,12R)-trimethyl-2E-tridecenoyl-CoA
1665. RE3080: 2-Hydroxyphytanoyl-CoA <=> Formyl-CoA + 2(R)-pristanal
1666. RE3079: ATP + CoA + pristanate <=> AMP + Pyrophosphate + (2R)-pristanoyl-CoA
1667. RE3081: H2O + trans-2,3-dehydropristanoyl-CoA <=> 3(R)-hydroxy-pristanoyl-CoA
1668. RE3075: ATP + CoA + (3S,7R,11R)-phytanate <=> AMP + Pyrophosphate + 3(S)-phytanoyl-CoA
1669. RE3074: ATP + CoA + (2S,6R,10R)-pristanate <=> AMP + Pyrophosphate + (2S)-pristanoyl-CoA
1670. RE3066: 2-Oxoglutarate + Oxygen + 3(S)-phytanoyl-CoA => CO2 + Succinate + 3(S)-2-hydroxyphytanoyl-CoA
1671. RE3072: 3(S)-2-hydroxyphytanoyl-CoA <=> Formyl-CoA + 2(S)-pristanal
1672. RE3073: H2O + NAD+ + 2(S)-pristanal <=> NADH + H+ + (2S,6R,10R)-pristanate
1673. RE3086: Oxygen + (2S)-pristanoyl-CoA => H2O2 + trans-2,3-dehydropristanoyl-CoA
1674. RE2759: (2S)-pristanoyl-CoA <=> (2R)-pristanoyl-CoA
1675. RE3076: H2O + NAD+ + 2(R)-pristanal <=> NADH + pristanate + H+
1676. RE3082: NAD+ + 3(R)-hydroxy-pristanoyl-CoA <=> NADH + H+ + 3-Oxopristanoyl-CoA
1677. RE3083: (2S,6R,10R)-trimethyl-hendecanoyl-CoA <=> (2R,6R,10R)-trimethyl-hendecanoyl-CoA
1678. RE3089: Oxygen + (2S,6R,10R)-trimethyl-hendecanoyl-CoA => H2O2 + (2S,6R,10R)-trimethyl-2E-hendecenoyl-CoA
1679. RE3087: H2O + (4R,8R,12R)-trimethyl-2E-tridecenoyl-CoA <=> 3(R)-hydroxy-(4R,8R,12R)-trimethyl-tridecanoyl-CoA
1680. RE3097: CoA + 3-oxo-(4R,8R,12R)-trimethyl-tridecanoyl-CoA <=> Acetyl-CoA + (2R,6R,10R)-trimethyl-hendecanoyl-CoA
1681. RE3088: NAD+ + 3(R)-hydroxy-(4R,8R,12R)-trimethyl-tridecanoyl-CoA <=> NADH + H+ + 3-oxo-(4R,8R,12R)-trimethyl-tridecanoyl-CoA
1682. RE3092: H2O + (2S,6R,10R)-trimethyl-2E-hendecenoyl-CoA <=> 3(R)-hydroxy-(2S,6R,10)-trimethyl-hendecanoyl-CoA
1683. RE3090: CoA + 3-oxo-(2S,6R,10R)-trimethyl-hendecanoyl-CoA <=> Propanoyl-CoA + 4(R),8-dimethyl-nonanoyl-CoA
1684. RE3093: NAD+ + 3(R)-hydroxy-(2S,6R,10)-trimethyl-hendecanoyl-CoA <=> NADH + H+ + 3-oxo-(2S,6R,10R)-trimethyl-hendecanoyl-CoA
1685. R00831: Succinyl-CoA + Glycine => 2-Amino-3-oxoadipate + CoA
1686. R00830: Succinyl-CoA + Glycine => 5-Aminolevulinate + CoA + CO2
1687. R00036: 5-Aminolevulinate => Porphobilinogen + H2O
1688. R02391: Bilirubin + NAD+ <=> Biliverdin + NADH + H+
1689. R02393: Bilirubin + NADP+ <=> Biliverdin + NADPH + H+
1690. R02480: Cytochrome C => Apocytochrome c + Heme
1691. R00084: Porphobilinogen + H2O => Hydroxymethylbilane + NH3
1692. R03165: Hydroxymethylbilane <=> Uroporphyrinogen III + H2O
1693. RE3639: Hydroxymethylbilane <=> H2O + Uroporphyrinogen I
1694. RE3053: Uroporphyrinogen III <=> H+ + Uroporphyrin III
1695. R03197: Uroporphyrinogen III => Coproporphyrinogen III + CO2
1696. R03222: Protoporphyrinogen IX + Oxygen => Protoporphyrin + H2O
1697. R03683: Hemoglobin + FADH2 + Oxygen => Globin + Biliverdin + CO + Fe3+ + FAD + H2O
1698. R00310: Protoporphyrin + Fe2+ <=> Heme + H+
1699. R03220: Coproporphyrinogen III + Oxygen => Protoporphyrinogen IX + CO2 + H2O
1700. RE3052: Coproporphyrinogen III <=> H+ + Coproporphyrin III
1701. RE2901: UDPglucuronate + Bilirubin-glucuronoside => UDP + Bilirubin beta-diglucuronide
1702. R02270: 2-Amino-3-oxoadipate => 5-Aminolevulinate + CO2
1703. RE3637: Uroporphyrinogen I <=> H+ + Uroporphyrin I
1704. R04972: Uroporphyrinogen I => Coproporphyrinogen I + CO2
1705. RE3051: Coproporphyrinogen I <=> H+ + Coproporphyrin I
1706. R04979: Bilirubin beta-diglucuronide + H2O + H+ <=> D-Urobilinogen + D-Glucuronate
1707. R04432: Electron-transferring flavoprotein + Propanoyl-CoA <=> Reduced electron-transferring flavoprotein + Propenoyl-CoA
1708. R01354: ATP + Propanoate => Pyrophosphate + Propinol adenylate
1709. R00705: 3-Oxopropanoate + CoA + NAD+ => Acetyl-CoA + CO2 + NADH + H+
1710. R00706: 3-Oxopropanoate + CoA + NADP+ => Acetyl-CoA + CO2 + NADPH + H+
1711. R00740: 3-Oxopropanoate + CoA + NADP+ <=> Malonyl-CoA + NADPH
1712. R03158: 3-Hydroxypropanoate + CoA <=> 3-Hydroxypropionyl-CoA + H2O
1713. R00833: (R)-2-Methyl-3-oxopropanoyl-CoA <=> Succinyl-CoA
1714. R02765: (R)-2-Methyl-3-oxopropanoyl-CoA <=> (S)-2-Methyl-3-oxopropanoyl-CoA
1715. R05373: Methylmalonyl-CoA => Propanoyl-CoA + CO2
1716. R03045: 3-Hydroxypropionyl-CoA <=> Propenoyl-CoA + H2O
1717. R03157: 3-Hydroxypropionyl-CoA + Orthophosphate + ADP => 3-Hydroxypropanoate + CoA + ATP
1718. R00926: Propinol adenylate + CoA <=> AMP + Propanoyl-CoA
1719. R02940: 2-Propyn-1-al + NAD+ + H2O <=> Propynoate + NADH
1720. R03381: (S)-Methylmalonate semialdehyde + CoA + NAD+ <=> (R)-2-Methyl-3-oxopropanoyl-CoA + NADH
1721. R01590: Arachidonate + Oxygen => Prostaglandin G2
1722. RE3449: Arachidonate + O2.- <=> H+ + 9-peroxy-5Z,7E,11Z,14Z-eicosatetraenoate
1723. RE3458: Arachidonate + O2.- <=> H+ + 11-peroxy-5Z,8Z,12E,14Z-eicosatetraenoate
1724. RE3452: Arachidonate + O2.- <=> H+ + 12-peroxy-5Z,8Z,10E,14Z-eicosatetraenoate
1725. RE3455: Arachidonate + Oxygen => H+ + 8-peroxy-5Z,9E,11Z,14Z-eicosatetraenoate
1726. R02265: Prostaglandin H2 <=> Prostaglandin E2
1727. R02266: Prostaglandin H2 <=> (5Z,13E)-(15S)-9alpha,15-Dihydroxy-11-oxoprosta-5,13-dienoate
1728. R02267: Prostaglandin H2 <=> Prostaglandin I2
1729. R02268: Prostaglandin H2 <=> Thromboxane A2
1730. R00073: Prostaglandin H2 + Oxygen => Prostaglandin G2
1731. RE1077: Prostaglandin H2 <=> malonic dialdehyde + 12S-HHT
1732. RE2078: Prostaglandin E2 <=> H2O + Prostaglandin A2
1733. RE2069: Prostaglandin E2 <=> H2O + Prostaglandin B2
1734. RE2799: NADP+ + Prostaglandin F2alpha <=> NADPH + Prostaglandin H2 + H+
1735. R02581: Prostaglandin F2alpha + NADP+ <=> Prostaglandin E2 + NADPH + H+
1736. R02684: Prostaglandin F2alpha + NADP+ <=> (5Z,13E)-(15S)-9alpha,15-Dihydroxy-11-oxoprosta-5,13-dienoate + NADPH
1737. RE2079: (5Z,13E)-(15S)-9alpha,15-Dihydroxy-11-oxoprosta-5,13-dienoate <=> H2O + Prostaglandin J2
1738. RE3524: (5Z,13E)-(15S)-9alpha,15-Dihydroxy-11-oxoprosta-5,13-dienoate <=> H2O + delta12-Prostaglandin J2
1739. RE3422: (5Z,13E)-(15S)-9alpha,15-Dihydroxy-11-oxoprosta-5,13-dienoate <=> H2O + 15-deoxy-PGD2
1740. RE3535: (5Z,13E)-(15S)-9alpha,15-Dihydroxy-11-oxoprosta-5,13-dienoate + H+ <=> H2O + 9-deoxy-delta12-PGD2
1741. RE2958: H2O + Prostaglandin I2 <=> 6-oxo-prostaglandin F1alpha
1742. RE1078: H2O + Thromboxane A2 <=> Thromboxane B2
1743. RE3556: Prostaglandin A1 <=> Prostaglandin C1
1744. RE3557: Glutathione + Prostaglandin A1 <=> S-(PGA1)-glutathione
1745. RE3565: Prostaglandin C1 <=> Prostaglandin B1
1746. RE3553: NAD+ + Alprostadil <=> NADH + Prostaglandin E2 + H+
1747. RE3568: Alprostadil <=> H2O + Prostaglandin A1
1748. RE3566: Prostaglandin A2 <=> Prostaglandin C2
1749. RE3554: Glutathione + Prostaglandin A2 <=> S-(PGA2)-glutathione
1750. RE3567: Prostaglandin C2 <=> Prostaglandin B2
1751. RE3421: Prostaglandin J2 <=> delta12-Prostaglandin J2
1752. RE2080: Prostaglandin J2 <=> H2O + 15-deoxy-prostaglandin J2
1753. RE3533: Glutathione + Prostaglandin J2 <=> S-(PGJ2)-glutathione
1754. R02799: 11-epi-Prostaglandin F2alpha <=> (5Z,13E)-(15S)-9alpha,15-Dihydroxy-11-oxoprosta-5,13-dienoate + H+
1755. RE3477: Thromboxane B2 <=> Hydrogen + 11-dehydrothromboxane B2
1756. RE3558: NADPH + H+ + S-(PGA1)-glutathione <=> NADP+ + S-(9-hydroxy-PGA1)-glutathione
1757. RE2055: Oxygen + Reduced acceptor + Anandamide => Acceptor + Ethanolamine + 8-hydroxyeicosatetraenoate
1758. RE1978: H2O + Anandamide <=> Arachidonate + Ethanolamine
1759. RE2024: Oxygen + Reduced acceptor + Anandamide => Acceptor + H2O + Prostaglandin E2 ethanolamide
1760. RE2053: Oxygen + Reduced acceptor + Anandamide => Acceptor + H2O + 12(S)-hydroxyarachidonylethanolamide
1761. RE2054: Oxygen + Reduced acceptor + Anandamide => Acceptor + H2O + 15(S)-hydroxyarachidonylethanolamide
1762. RE2050: Oxygen + 2-Arachidonoylglycerol => 12-hydroperoxyeicosatetraenoate glyceryl ester
1763. RE2056: Oxygen + Reduced acceptor + 2-Arachidonoylglycerol => Acceptor + H2O + 11-hydroxyeicosatetraenoate glyceryl ester
1764. RE2960: H2O2 + 6-oxo-prostaglandin F1alpha <=> H2O + 6-Keto-prostaglandin E1
1765. RE2943: NAD+ + 12S-HHT <=> NADH + H+ + 12-oxo-(5Z,8Z,10E)-heptadecatrienoic acid
1766. RE3480: NAD+ + 11-dehydrothromboxane B2 <=> NADH + H+ + 11-dehydro-15-keto-TXB2
1767. RE2051: H2O + 1-lyso-2-arachidonoyl-phosphatidate <=> Orthophosphate + 2-Arachidonoylglycerol
1768. RE3423: delta12-Prostaglandin J2 <=> H2O + 15-deoxy-prostaglandin J2
1769. RE3534: Glutathione + delta12-Prostaglandin J2 <=> S-(9-deoxy-delta9,12-PGD2)-glutathione
1770. RE2066: NAD+ + Prostaglandin E2 ethanolamide <=> NADH + H+ + 15-oxo-Prostaglandin E2 ethanolamide
1771. RE3481: Acetyl-CoA + AMP + CoA + H2O2 + NADH + Pyrophosphate + H+ + 2,3-dinor-thromboxane B2 => ATP + CoA + H2O + NAD+ + Oxygen + Thromboxane B2
1772. RE2057: NADP+ + Prostaglandin PGE2 glyceryl ester <=> NADPH + H+ + 15-oxo-Prostaglandin E2 glyceryl ester
1773. RE2070: Prostaglandin PGE2 glyceryl ester <=> H2O + Prostaglandin PGB2 glyceryl ester
1774. RE3459: H+ + 9,11-cycloperoxy-15-hydroperoxy-5Z,13E-eicosadienoate <=> H2O + 9,11,15-trihydroxyprosta-5Z,13E-dien-1-oate
1775. RE3450: Ascorbate + 9,11-cycloperoxy-5-hydroperoxy-6E,14Z-eicosadienoate <=> Dehydroascorbate + H2O + 5,9,11-trihydroxyprosta-6E,14Z-dien-1-oate
1776. RE3451: Ascorbate + Oxygen + 9-peroxy-5Z,7E,11Z,14Z-eicosatetraenoate => 9,11-cycloperoxy-5-hydroperoxy-6E,14Z-eicosadienoate + Monodehydroascorbate
1777. RE3460: Ascorbate + Oxygen + 11-peroxy-5Z,8Z,12E,14Z-eicosatetraenoate => 9,11-cycloperoxy-15-hydroperoxy-5Z,13E-eicosadienoate + Monodehydroascorbate
1778. RE2052: H2O + N-arachidonoylphosphatidylethanolamine <=> Phosphatidate + H+ + Anandamide
1779. RE2067: H2O + Prostaglandin PGE2 1-glyceryl ester <=> Glycerol + Prostaglandin E2 + H+
1780. RE2068: H2O + Prostaglandin PGE2 3-glyceryl ester <=> Glycerol + Prostaglandin E2 + H+
1781. RE3454: Ascorbate + Oxygen + 12-peroxy-5Z,8Z,10E,14Z-eicosatetraenoate => 11,15-cyclo-12,14-cycloperoxy-8-hydroperoxy-5Z,9E-eicosadienoic + Monodehydroascorbate
1782. RE3453: H+ + 11,15-cyclo-12,14-cycloperoxy-8-hydroperoxy-5Z,9E-eicosadienoic <=> H2O + 11,15-cyclo-8,12,14-trihydroxy-(5Z,9E)-eicosadienoic acid
1783. RE3457: Ascorbate + Oxygen + 8-peroxy-5Z,9E,11Z,14Z-eicosatetraenoate => 5,9-cyclo-6,8-cycloperoxy-12-hydroperoxy-(10E,14Z)-eicosadienoic acid + Monodehydroascorbate
1784. RE3456: Ascorbate + 5,9-cyclo-6,8-cycloperoxy-12-hydroperoxy-(10E,14Z)-eicosadienoic acid <=> Dehydroascorbate + H2O + 5,9-cyclo-6,8,12-trihydroxy-(10E,14Z)-eicosadienoic acid
1785. RE3555: NADPH + H+ + S-(PGA2)-glutathione <=> NADP+ + S-(9-hydroxy-PGA2)-glutathione
1786. RE3532: Glutathione + 9-deoxy-delta12-PGD2 <=> S-(9-deoxy-delta12-PGD2)-glutathione
1787. RE3537: NADPH + H+ + S-(9-deoxy-delta12-PGD2)-glutathione <=> NADP+ + S-(11-hydroxy-9-deoxy-delta12-PGD2)-glutathione
1788. RE3536: NADPH + H+ + S-(9-deoxy-delta9,12-PGD2)-glutathione <=> NADP+ + S-(11-OH-9-deoxy-delta9,12-PGD2)-glutathione
1789. RE3479: NADH + H+ + 11-dehydro-15-keto-TXB2 <=> NAD+ + 11-dehydro-13,14-dihydro-15-oxo-TXB2